1-Methyl-4-phenyl-1,2,3,6-tetrahydropyridine
Drosophila melanogaster, Comparative Toxicogenomics Database, MeSH D015632

1-Methyl-4-phenyl-1,2,3,6-tetrahydropyridine results in decreased activity of protein:
- Cat, Sod1 (PMID 36592898)
- Ace (PMID 38423185)

1-Methyl-4-phenyl-1,2,3,6-tetrahydropyridine results in increased expression of mRNA:
- cnc, Keap1, ple (PMID 38423185)

1-Methyl-4-phenyl-1,2,3,6-tetrahydropyridine results in decreased expression of mRNA:
- Drp1, Opa1 (PMID 36592898)

1-Methyl-4-phenyl-1,2,3,6-tetrahydropyridine results in decreased expression of protein:
- ple (PMID 38423185)

Interactions in context:
- hesperetin inhibits the reaction [1-Methyl-4-phenyl-1,2,3,6-tetrahydropyridine results in decreased activity of ACHE protein] (PMID 38423185)
- Hesperidin inhibits the reaction [1-Methyl-4-phenyl-1,2,3,6-tetrahydropyridine results in decreased activity of ACHE protein] (PMID 38423185)
- Levodopa affects the reaction [1-Methyl-4-phenyl-1,2,3,6-tetrahydropyridine results in decreased activity of ACHE protein] (PMID 38423185)
- Levodopa inhibits the reaction [1-Methyl-4-phenyl-1,2,3,6-tetrahydropyridine results in decreased activity of ACHE protein] (PMID 38423185)
- hesperetin inhibits the reaction [1-Methyl-4-phenyl-1,2,3,6-tetrahydropyridine results in decreased activity of CAT protein] (PMID 38423185)
- Hesperidin inhibits the reaction [1-Methyl-4-phenyl-1,2,3,6-tetrahydropyridine results in decreased activity of CAT protein] (PMID 38423185)
- kaempferol inhibits the reaction [1-Methyl-4-phenyl-1,2,3,6-tetrahydropyridine results in decreased activity of CAT protein] (PMID 36592898)
- Levodopa affects the reaction [1-Methyl-4-phenyl-1,2,3,6-tetrahydropyridine results in decreased activity of CAT protein] (PMID 38423185)
- hesperetin inhibits the reaction [1-Methyl-4-phenyl-1,2,3,6-tetrahydropyridine results in increased expression of CNC mRNA] (PMID 38423185)
- Hesperidin inhibits the reaction [1-Methyl-4-phenyl-1,2,3,6-tetrahydropyridine results in increased expression of CNC mRNA] (PMID 38423185)
- Levodopa inhibits the reaction [1-Methyl-4-phenyl-1,2,3,6-tetrahydropyridine results in increased expression of CNC mRNA] (PMID 38423185)
- hesperetin inhibits the reaction [1-Methyl-4-phenyl-1,2,3,6-tetrahydropyridine results in increased expression of KEAP1 mRNA] (PMID 38423185)
- Hesperidin inhibits the reaction [1-Methyl-4-phenyl-1,2,3,6-tetrahydropyridine results in increased expression of KEAP1 mRNA] (PMID 38423185)
- Levodopa inhibits the reaction [1-Methyl-4-phenyl-1,2,3,6-tetrahydropyridine results in increased expression of KEAP1 mRNA] (PMID 38423185)
- kaempferol inhibits the reaction [1-Methyl-4-phenyl-1,2,3,6-tetrahydropyridine results in decreased expression of OPA1 mRNA] (PMID 36592898)
- hesperetin inhibits the reaction [1-Methyl-4-phenyl-1,2,3,6-tetrahydropyridine results in decreased expression of PLE protein] (PMID 38423185)
- hesperetin inhibits the reaction [1-Methyl-4-phenyl-1,2,3,6-tetrahydropyridine results in increased expression of PLE mRNA] (PMID 38423185)
- Hesperidin inhibits the reaction [1-Methyl-4-phenyl-1,2,3,6-tetrahydropyridine results in decreased expression of PLE protein] (PMID 38423185)
- Hesperidin inhibits the reaction [1-Methyl-4-phenyl-1,2,3,6-tetrahydropyridine results in increased expression of PLE mRNA] (PMID 38423185)
- Levodopa inhibits the reaction [1-Methyl-4-phenyl-1,2,3,6-tetrahydropyridine results in increased expression of PLE mRNA] (PMID 38423185)
- kaempferol inhibits the reaction [1-Methyl-4-phenyl-1,2,3,6-tetrahydropyridine results in decreased activity of SOD1 protein] (PMID 36592898)

Effects on cell and tissue processes:
- 1-Methyl-4-phenyl-1,2,3,6-tetrahydropyridine affects determination of adult lifespan (PMID 38423185)
- hesperetin inhibits the reaction [1-Methyl-4-phenyl-1,2,3,6-tetrahydropyridine affects determination of adult lifespan] (PMID 38423185)
- Hesperidin inhibits the reaction [1-Methyl-4-phenyl-1,2,3,6-tetrahydropyridine affects determination of adult lifespan] (PMID 38423185)
- 1-Methyl-4-phenyl-1,2,3,6-tetrahydropyridine results in decreased generation of precursor metabolites and energy, in Body Regions (PMID 38423185)
- hesperetin inhibits the reaction [1-Methyl-4-phenyl-1,2,3,6-tetrahydropyridine results in decreased generation of precursor metabolites and energy], in Body Regions (PMID 38423185)
- Hesperidin inhibits the reaction [1-Methyl-4-phenyl-1,2,3,6-tetrahydropyridine results in decreased generation of precursor metabolites and energy], in Body Regions (PMID 38423185)
- 1-Methyl-4-phenyl-1,2,3,6-tetrahydropyridine results in decreased glutathione transferase activity, in Body Regions (PMID 38423185)
- hesperetin inhibits the reaction [1-Methyl-4-phenyl-1,2,3,6-tetrahydropyridine results in decreased glutathione transferase activity], in Body Regions (PMID 38423185)
- Hesperidin inhibits the reaction [1-Methyl-4-phenyl-1,2,3,6-tetrahydropyridine results in decreased glutathione transferase activity], in Body Regions (PMID 38423185)
- Levodopa affects the reaction [1-Methyl-4-phenyl-1,2,3,6-tetrahydropyridine results in decreased glutathione transferase activity], in Body Regions (PMID 38423185)
- 1-Methyl-4-phenyl-1,2,3,6-tetrahydropyridine results in increased hydrogen peroxide biosynthetic process, in Torso (PMID 36592898)
- kaempferol inhibits the reaction [1-Methyl-4-phenyl-1,2,3,6-tetrahydropyridine results in increased hydrogen peroxide biosynthetic process], in Torso (PMID 36592898)
- 1-Methyl-4-phenyl-1,2,3,6-tetrahydropyridine affects hydrogen peroxide metabolic process, in Body Regions (PMID 38423185)
- [1-Methyl-4-phenyl-1,2,3,6-tetrahydropyridine affects hydrogen peroxide metabolic process] which results in increased abundance of Hydrogen Peroxide, in Body Regions (PMID 38423185)
- hesperetin inhibits the reaction [[1-Methyl-4-phenyl-1,2,3,6-tetrahydropyridine affects hydrogen peroxide metabolic process] which results in increased abundance of Hydrogen Peroxide], in Body Regions (PMID 38423185)
- Hesperidin inhibits the reaction [[1-Methyl-4-phenyl-1,2,3,6-tetrahydropyridine affects hydrogen peroxide metabolic process] which results in increased abundance of Hydrogen Peroxide], in Body Regions (PMID 38423185)
- Levodopa affects the reaction [[1-Methyl-4-phenyl-1,2,3,6-tetrahydropyridine affects hydrogen peroxide metabolic process] which results in increased abundance of Hydrogen Peroxide], in Body Regions (PMID 38423185)
- 1-Methyl-4-phenyl-1,2,3,6-tetrahydropyridine results in increased lipid oxidation, in Body Regions (PMID 38423185)
- [1-Methyl-4-phenyl-1,2,3,6-tetrahydropyridine results in increased lipid oxidation] which results in increased abundance of Thiobarbituric Acid Reactive Substances, in Body Regions (PMID 38423185)
- hesperetin inhibits the reaction [[1-Methyl-4-phenyl-1,2,3,6-tetrahydropyridine results in increased lipid oxidation] which results in increased abundance of Thiobarbituric Acid Reactive Substances], in Body Regions (PMID 38423185)
- Hesperidin inhibits the reaction [[1-Methyl-4-phenyl-1,2,3,6-tetrahydropyridine results in increased lipid oxidation] which results in increased abundance of Thiobarbituric Acid Reactive Substances], in Body Regions (PMID 38423185)
- Levodopa affects the reaction [[1-Methyl-4-phenyl-1,2,3,6-tetrahydropyridine results in increased lipid oxidation] which results in increased abundance of Thiobarbituric Acid Reactive Substances], in Body Regions (PMID 38423185)
- 1-Methyl-4-phenyl-1,2,3,6-tetrahydropyridine results in increased membrane lipid catabolic process, in Torso (PMID 36592898)
- kaempferol inhibits the reaction [1-Methyl-4-phenyl-1,2,3,6-tetrahydropyridine results in increased membrane lipid catabolic process], in Torso (PMID 36592898)
- 1-Methyl-4-phenyl-1,2,3,6-tetrahydropyridine results in increased monoamine oxidase activity, in Body Regions (PMID 38423185)
- hesperetin inhibits the reaction [1-Methyl-4-phenyl-1,2,3,6-tetrahydropyridine results in increased monoamine oxidase activity], in Body Regions (PMID 38423185)
- Hesperidin inhibits the reaction [1-Methyl-4-phenyl-1,2,3,6-tetrahydropyridine results in increased monoamine oxidase activity], in Body Regions (PMID 38423185)
- 1-Methyl-4-phenyl-1,2,3,6-tetrahydropyridine results in decreased negative gravitaxis (PMID 38423185)
- hesperetin inhibits the reaction [1-Methyl-4-phenyl-1,2,3,6-tetrahydropyridine results in decreased negative gravitaxis] (PMID 38423185)
- Hesperidin inhibits the reaction [1-Methyl-4-phenyl-1,2,3,6-tetrahydropyridine results in decreased negative gravitaxis] (PMID 38423185)
- Levodopa inhibits the reaction [1-Methyl-4-phenyl-1,2,3,6-tetrahydropyridine results in decreased negative gravitaxis] (PMID 38423185)
- 1-Methyl-4-phenyl-1,2,3,6-tetrahydropyridine affects nitric oxide metabolic process, in Body Regions (PMID 38423185)
- [1-Methyl-4-phenyl-1,2,3,6-tetrahydropyridine affects nitric oxide metabolic process] which results in increased abundance of Nitric Oxide, in Body Regions (PMID 38423185)
- hesperetin inhibits the reaction [[1-Methyl-4-phenyl-1,2,3,6-tetrahydropyridine affects nitric oxide metabolic process] which results in increased abundance of Nitric Oxide], in Body Regions (PMID 38423185)
- Hesperidin inhibits the reaction [[1-Methyl-4-phenyl-1,2,3,6-tetrahydropyridine affects nitric oxide metabolic process] which results in increased abundance of Nitric Oxide], in Body Regions (PMID 38423185)
- Levodopa affects the reaction [[1-Methyl-4-phenyl-1,2,3,6-tetrahydropyridine affects nitric oxide metabolic process] which results in increased abundance of Nitric Oxide], in Body Regions (PMID 38423185)
- 1-Methyl-4-phenyl-1,2,3,6-tetrahydropyridine results in decreased organism emergence from protective structure (PMID 38423185)
- hesperetin inhibits the reaction [1-Methyl-4-phenyl-1,2,3,6-tetrahydropyridine results in decreased organism emergence from protective structure] (PMID 38423185)
- Hesperidin inhibits the reaction [1-Methyl-4-phenyl-1,2,3,6-tetrahydropyridine results in decreased organism emergence from protective structure] (PMID 38423185)
- Levodopa affects the reaction [1-Methyl-4-phenyl-1,2,3,6-tetrahydropyridine results in decreased organism emergence from protective structure] (PMID 38423185)
- 1-Methyl-4-phenyl-1,2,3,6-tetrahydropyridine results in increased protein oxidation, in Body Regions (PMID 38423185)
- hesperetin inhibits the reaction [1-Methyl-4-phenyl-1,2,3,6-tetrahydropyridine results in increased protein oxidation], in Body Regions (PMID 38423185)
- Hesperidin inhibits the reaction [1-Methyl-4-phenyl-1,2,3,6-tetrahydropyridine results in increased protein oxidation], in Body Regions (PMID 38423185)
- Levodopa affects the reaction [1-Methyl-4-phenyl-1,2,3,6-tetrahydropyridine results in increased protein oxidation], in Body Regions (PMID 38423185)
- 1-Methyl-4-phenyl-1,2,3,6-tetrahydropyridine results in increased reactive oxygen species biosynthetic process, in Torso (PMID 36592898)
